Organism: Pseudomonas aeruginosa PAO1
Location: Cytoplasmic
General function: generation of precursor metabolites and energy
Specific function: hydro-lyase activity, fumarate hydratase activity, lyase activity

Reactions:
(S)-malate <=> fumarate + H2O

Gene Ontology:
Function: hydro-lyase activity; fumarate hydratase activity; lyase activity
Process: generation of precursor metabolites and energy

Protein: probable fumarase probable fumarate hydratase (PA4333); also called fumA